Organism: Salmonella paratyphi A (strain ATCC 9150 / SARB42)

Sub-pathway: 4-amino-4-deoxy-alpha-L-arabinose undecaprenyl phosphate from UDP-4-deoxy-4-formamido-beta-L-arabinose and undecaprenyl phosphate
Step 1 of 2: Undecaprenyl-phosphate 4-deoxy-4-formamido-L-arabinose transferase, gene arnC (SPA0565), UniProt Q5PNA5, EC 2.4.2.53
  UDP-4-deoxy-4-formamido-beta-L-arabinose + di-trans,octa-cis-undecaprenyl phosphate = 4-deoxy-4-formamido-alpha-L-arabinopyranosyl di-trans,octa-cis-undecaprenyl phosphate + UDP [RHEA:27722]
  Location: Cell inner membrane; Multi-pass membrane protein
  Function: Catalyzes the transfer of 4-deoxy-4-formamido-L-arabinose from UDP to undecaprenyl phosphate. The modified arabinose is attached to lipid A and is required for resistance to polymyxin and cationic antimicrobial peptides.
  Evidence for the pathway: by sequence model
Step 2 of 2: Probable 4-deoxy-4-formamido-L-arabinose-phosphoundecaprenol deformylase ArnD, gene arnD (SPA0563), UniProt Q5PNA7, EC 3.5.1.n3
  4-deoxy-4-formamido-alpha-L-arabinopyranosyl di-trans,octa-cis-undecaprenyl phosphate + H2O = 4-amino-4-deoxy-alpha-L-arabinopyranosyl di-trans,octa-cis-undecaprenyl phosphate + formate [RHEA:27734]
  Evidence for the pathway: by sequence model

Pathway: 4-amino-4-deoxy-alpha-L-arabinose undecaprenyl phosphate biosynthesis (glycolipid biosynthesis) in Salmonella paratyphi A (strain ATCC 9150 / SARB42).
